Ortholog: WD repeat-containing protein 62
KEGG ortholog K21762
Symbol: WDR62

## Diseases
* Primary microcephaly (H00269)

## Functional classification
* KEGG Orthology (KO) > Brite Hierarchies > Protein families: genetic information processing > Chromosome and associated proteins
* Chromosome and associated proteins > Eukaryotic type > Centrosome formation proteins > Other centriole associated proteins

## Genes in model organisms
* Homo sapiens (human): WDR62
* Mus musculus (house mouse): Wdr62
* Rattus norvegicus (rat): Wdr62
* Danio rerio (zebrafish): wdr62

## References
* Nicholas AK et al. WDR62 is associated with the spindle pole and is mutated in human microcephaly. Nat Genet 42:1010-4 (2010) doi:10.1038/ng.682
